Schematic model showing the catabolic process involved in macromolecule degradation leading to electron donation to the ETF-ETFQO pathway during dark-induced senescence in wild-type plants (A) and atg mutants (B)
Autophagy Deficiency Compromises Alternative Pathways of Respiration following Energy Deprivation in Arabidopsis thaliana. Jessica A.S. Barros, et al. Plant Physiol. 2017 Sep;175(1):62-76. PMC5580740, Figure 8

Schematic model showing the catabolic process involved in macromolecule degradation leading to electron donation to the ETF-ETFQO pathway during dark-induced senescence in wild-type plants (A) and atg mutants (B). Carbon starvation conditions promoted by extended darkness are associated with macromolecule degradation via several catabolic pathways (e.g. autophagy), releasing amino acids to be oxidized. The electrons generated are transferred, via the ETF/ETFQO system, to the respiratory chain through the ubiquinol pool, promoting plant survival. In atg mutants, there is a compromised amino acid (aa) supply, particularly s and Lys, recognized previously to be able to feed electrons to the ETF/ETFQO system. Simultaneously, there is a higher induction of genes associated with the ETF/ETFQO pathways and autophagy independent of chloroplast degradation, CV, which leads to a hypersensitivity response to energetic limitations in atg mutants.
